Pathway: lipoprotein biosynthesis (N-acyl transfer)
Organism: Gloeobacter violaceus (strain ATCC 29082 / PCC 7421)

Class: Protein modification

Member: Apolipoprotein N-acyltransferase, gene lnt (glr1731), UniProt Q7NJV1, EC 2.3.1.269
  N-terminal S-1,2-diacyl-sn-glyceryl-L-cysteinyl-[lipoprotein] + a glycerophospholipid = N-acyl-S-1,2-diacyl-sn-glyceryl-L-cysteinyl-[lipoprotein] + a 2-acyl-sn-glycero-3-phospholipid + H(+) [RHEA:48228]
  Location: Cell inner membrane; Multi-pass membrane protein
  Function: Catalyzes the phospholipid dependent N-acylation of the N-terminal cysteine of apolipoprotein, the last step in lipoprotein maturation.
  Evidence for the pathway: by sequence model
